Transport systems of one family in the Transporter Classification Database (α-Type Channels).

Substrates: calcium(2+)
Protein: Ba71V-076 (Q65166) - Transmembrane protein B169L - African swine fever virus (strain Badajoz 1971 Vero-adapted) (Ba71V) (ASFV)

Protein: GFR88146.1

Together, these records describe The b169l protein of african swine fever virus (b169l-asfv) family (TC 1.A.157).